Operon: cra
Organism: Escherichia coli K-12 MG1655
Source: RegulonDB 14.5
Location: 88028-89032, forward strand
Promoter sequences: the transcription start is the capital letter

Genes in order:
1. cra (b0080): DNA-binding transcriptional regulator Cra

Transcription units:
- cra, from promoter fruRp8 (sigma32), start -81 from cra, sequence cgttgggctttttttgcgaaatcagtgggaacctggaataaaagcagttgccgcagttaaTtttctgcgcttagatgttaa; repressed by PhoB-phosphorylated. Weak evidence, PMID 23274360, 21272324.
